# TP73
Type: protein
Organism: Homo sapiens
Identifier: O15350
Protein name: Tumor protein p73

Curated causal relations that act on it:
1. Nutlin-3 (small molecule) up-regulates TP73.
  Evidence (PMID 17700533; Homo sapiens): These results provide the first evidence that Nutlin-3 disrupts endogenous p73-HDM2 interaction and enhances the stability and proapoptotic activities of p73 and thus, provides a rationale for the use of Nutlin-3 in the large number of human tumors in which p53 is inactivated.
2. RPL11 (Large ribosomal subunit protein uL5) up-regulates TP73 by binding.
  Evidence (PMID 25301064; Homo sapiens): We report that rpl5 and rpl11 can also enhance the transcriptional activity of a p53 homolog tap73
3. RPL5 (Large ribosomal subunit protein uL18) up-regulates TP73 by binding.
  Evidence (PMID 25301064; Homo sapiens): We report that rpl5 and rpl11 can also enhance the transcriptional activity of a p53 homolog tap73
4. YAP/TAZ (protein family) up-regulates the activity of TP73 by binding.
  Evidence (PMID 25287865; Homo sapiens): The WW domains are essential for YAP-induced cell proliferation (261) and mediate binding of YAP/TAZ to PPxY motif-containing transcription factors such as RUNX, p73, and the cytoplasmic domain of ERBB4 or with the transcriptional cofactor WBP2
5. YAP1 (Transcriptional coactivator YAP1) up-regulates TP73 by binding.
  Evidence (PMID 21808241; Homo sapiens; The WW domain of YAP binds to PPXY-containing p73 family members.): Yap also interacts with p73, a p53 family pro-apoptotic transcription factor, to induce expression of genes such as bax, puma and pml.
6. ABL1 (Tyrosine-protein kinase ABL1) up-regulates TP73 by phosphorylation at Tyr99 (SVPTHSPyAQPSSTF).
  Evidence (PMID 10391251; Homo sapiens): C-abl phosphorylates p73 on a tyrosine residue at position 99 both in vitro and in cells that have been exposed to ionizing radiation. Our results show that c-abl stimulates p73-mediated transactivation and apoptosis.
7. CHEK1 (Serine/threonine-protein kinase Chk1) up-regulates TP73 by phosphorylation at Ser47 (EVVGGTDsSMDVFHL).
  Evidence (PMID 14585975; Homo sapiens): We found that endogenous p73alpha is serine phosphorylated by endogenous chk1 upon dna damage, which is a mechanism required for the apoptotic-inducing function of p73alpha.
8. CHUK (Inhibitor of nuclear factor kappa-B kinase subunit alpha) up-regulates the activity of TP73 by phosphorylation.
  Evidence (PMID 22084676; Homo sapiens): IKK-alpha had an ability to stabilize p73 by inhibiting its polyubiquitination, and enhanced p73 mediated transcriptional activation as well as proapoptotic activity. In addition, IKK-alpha phosphorylated the NH 2 -terminal portion of p73 and a kinase deficient mutant form of IKK-alpha had undetectable effect on p73.
9. MAPK8 (Mitogen-activated protein kinase 8) up-regulates the activity of TP73 by phosphorylation.
  Evidence (PMID 23516355; Homo sapiens): Therefore, it is likely that p73 recruitment to the ΔNp73 promoter is mediated by its JNK-1-dependent phosphorylation.
10. PRKCA (Protein kinase C alpha type) up-regulates the activity of TP73 by phosphorylation at Ser388 (VPQPLVDsYRQQQQL).
  Evidence (PMID 19158275; Homo sapiens): Here, we report that p73 is able to induce cell cycle arrest independently of its amino-terminal transactivation domain, whereas this domain is crucial for p73 proapoptotic functions. its activity is regulated throughout the cell cycle and modified by protein kinase C-dependent phosphorylation at serine residue 388.
11. PRKCB (Protein kinase C beta type) up-regulates the activity of TP73 by phosphorylation at Ser388 (VPQPLVDsYRQQQQL).
  Evidence (PMID 19158275; Homo sapiens): Here, we report that p73 is able to induce cell cycle arrest independently of its amino-terminal transactivation domain, whereas this domain is crucial for p73 proapoptotic functions. its activity is regulated throughout the cell cycle and modified by protein kinase C-dependent phosphorylation at serine residue 388.
12. PRKCD (Protein kinase C delta type) up-regulates TP73 by phosphorylation at Ser289 (GQVLGRRsFEGRICA).
  Evidence (PMID 12097319; Homo sapiens): The results show that pkcdeltacf phosphorylates the p73beta transactivation and dna-binding domains. pkcdeltacf-mediated phosphorylation of p73beta is associated with accumulation of p73beta and induction of p73beta-mediated transactivation.
13. HECW2 (E3 ubiquitin-protein ligase HECW2) stabilizes TP73 by ubiquitination.
  Evidence (PMID 12890487; Chlorocebus aethiops, COS-7 cell): P73 was efficiently ubiquitinated but stabilized in a NEDL2-dependent manner. Accordingly, p73 decayed at faster rates in the absence of NEDL2 than in its presence. Consistent with the NEDL2-mediated stabilization of p73, NEDL2 enhanced the p73-dependent transcriptional activation. Thus, our results suggest that NEDL2 activates the function of p73 by increasing its stability.
14. ACOX1 (Peroxisomal acyl-coenzyme A oxidase 1) destabilizes TP73 by binding.
  Evidence (PMID 31401980; Homo sapiens): Downregulation of ACOX1 increased p73, but not p53, expression. p73 expression was critical for apoptosis induction induced by ACOX1 downregulation. ACOX1 reduced p73 expression by destabilizing p73 protein. We also found that ACOX1 interacted with p73 protein
15. FBXO45 (F-box/SPRY domain-containing protein 1) destabilizes TP73 by binding.
  Evidence (PMID 19581926; Homo sapiens, SK-N-SH cell): The F-box protein FBXO45 promotes the proteasome-dependent degradation of p73.Importantly, SCFFBXO45 ubiquitylates p73 both in vivo and in vitro. Expression of Cul1 dominant negative mutant, but not Cul2, Cul3, Cul4 and Cul5 dominant negative mutants, increased p73 levels (Figure 1c) to an extent similar to that observed in the ts41 cell line at not permissive temperature, suggesting that a Cul1-associated activity is required for p73 protein stability.
16. MDM2 (E3 ubiquitin-protein ligase Mdm2) down-regulates the activity of TP73 by binding.
  Evidence (PMID 17700533; Homo sapiens): Since HDM2, a key negative regulator of p53, also binds to and inhibits p73, we asked whether p73 could mediate Nutlin-3-induced apoptosis.
17. AURKA (Aurora kinase A) down-regulates the activity of TP73 by phosphorylation at Ser235 (DPVTGRQsVVVPYEP).
  Evidence (PMID 22340593; Homo sapiens): Aurora-A inhibits p73 and p53 transactivation functions through a common molecular mechanism. We report that Aurora-A phosphorylation of p73 at serine235 abrogates its transactivation function and causes cytoplasmic sequestration in a complex with the chaperon protein mortalin.
18. CDK1 (Cyclin-dependent kinase 1) down-regulates the activity of TP73 by phosphorylation at Thr86 (AASASPYtPEHAASV); acting in CyclinB/CDK1.
  Evidence (PMID 12676926; Homo sapiens): Cyclin-dependent kinases phosphorylate p73 at threonine 86 in a cell cycle-dependent manner and negatively regulate p73.Furthermore, cyclin a/cdk1/2, cyclin b/cdk1/2, and cyclin e/cdk2 complexes can phosphorylate multiple p73 isoforms in vitro at threonine 86.
19. CDK2 (Cyclin-dependent kinase 2) down-regulates the activity of TP73 by phosphorylation at Thr86 (AASASPYtPEHAASV); acting in CyclinE/CDK2.
  Evidence (PMID 12676926; Homo sapiens): Cyclin-dependent kinases phosphorylate p73 at threonine 86 in a cell cycle-dependent manner and negatively regulate p73.Furthermore, cyclin a/cdk1/2, cyclin b/cdk1/2, and cyclin e/cdk2 complexes can phosphorylate multiple p73 isoforms in vitro at threonine 86.
20. CyclinB/CDK1 (complex: CDK1, CCNB1) down-regulates TP73 by phosphorylation at Thr86 (AASASPYtPEHAASV).
  Evidence (PMID 12676926; Homo sapiens): Cyclin-dependent kinases phosphorylate p73 at threonine 86 in a cell cycle-dependent manner and negatively regulate p73.Furthermore, cyclin a/cdk1/2, cyclin b/cdk1/2, and cyclin e/cdk2 complexes can phosphorylate multiple p73 isoforms in vitro at threonine 86.
21. CyclinE/CDK2 (complex: CCNE2, CDK2) down-regulates TP73 by phosphorylation at Thr86 (AASASPYtPEHAASV).
  Evidence (PMID 12676926; Homo sapiens): Cyclin-dependent kinases phosphorylate p73 at threonine 86 in a cell cycle-dependent manner and negatively regulate p73.Furthermore, cyclin a/cdk1/2, cyclin b/cdk1/2, and cyclin e/cdk2 complexes can phosphorylate multiple p73 isoforms in vitro at threonine 86.
22. PLK1 (Serine/threonine-protein kinase PLK1) down-regulates TP73 by phosphorylation at Thr27 (SSLEPDStYFDLPQS).
  Evidence (PMID 18418051; Homo sapiens): P73-mediated transcriptional activity is negatively regulated by polo-like kinase 1. tap73 is phosphorylated by this kinase on threonine-27 (thr-27) within the ta domain.
23. PLK2 (Serine/threonine-protein kinase PLK2) down-regulates the activity of TP73 by phosphorylation at Ser48 (VVGGTDSsMDVFHLE).
  Evidence (PMID 26625870; Homo sapiens): PLK2 inhibits TAp73 translocation to the nucleus. PLK2 phosphorylated TAp73 at residue Ser48 within the TA domain; phosphorylation of TAp73 was abolished by mutating this residue.
24. PLK3 (Serine/threonine-protein kinase PLK3) down-regulates the activity of TP73 by phosphorylation.
  Evidence (PMID 19490146; Homo sapiens): In this study, we found that Plk3 inhibits pro-apoptotic activity of p73 through physical interaction and phosphorylation. Plk3 inhibits pro-apoptotic activity of p73 through physical interaction and phosphorylation.
25. Cullin 1-RBX1-Skp1 (complex: RBX1, SKP1, CUL1) destabilizes TP73 by polyubiquitination.
  Evidence (PMID 19581926; Homo sapiens, SK-N-SH cell): The F-box protein FBXO45 promotes the proteasome-dependent degradation of p73.Importantly, SCFFBXO45 ubiquitylates p73 both in vivo and in vitro. Expression of Cul1 dominant negative mutant, but not Cul2, Cul3, Cul4 and Cul5 dominant negative mutants, increased p73 levels (Figure 1c) to an extent similar to that observed in the ts41 cell line at not permissive temperature, suggesting that a Cul1-associated activity is required for p73 protein stability.
26. WWP1 (NEDD4-like E3 ubiquitin-protein ligase WWP1) destabilizes TP73 by polyubiquitination.
  Evidence (PMID 25071155; Homo sapiens, HEK-293 cell): WWP1 in complex with WWP2 specifically regulates ΔNp73. In our study, we identified WWP2, an E3 ligase, as a novel p73-associated protein that ubiquitinates and degrades p73. In contrast, WWP2 heterodimerizes with another E3 ligase, WWP1, which specifically ubiquitinates and degrades ΔNp73.
27. WWP2 (NEDD4-like E3 ubiquitin-protein ligase WWP2) destabilizes TP73 by polyubiquitination.
  Evidence (PMID 25071155; Homo sapiens, HEK-293 cell): WWP2 ubiquitinates p73 and controls its protein stability. In our study, we identified WWP2, an E3 ligase, as a novel p73-associated protein that ubiquitinates and degrades p73. In contrast, WWP2 heterodimerizes with another E3 ligase, WWP1, which specifically ubiquitinates and degrades ΔNp73.
28. ITCH (E3 ubiquitin-protein ligase Itchy homolog) destabilizes TP73 by ubiquitination.
  Evidence (PMID 21093410; Homo sapiens): Collectively, our present findings suggest that MDM2 promotes Itch-mediated degradation of p73 through the interaction with Itch in HeLa cells